MNXR162780: Serotonin Transport by Ent4

Reaction: PMF [side 1] + serotonin [side 1] = PMF [side 2] + serotonin [side 2]
Mass and charge balanced. Transport between compartments.
Compounds:
- PMF (MNXM01; mnx:PMF), H, charge 1, SMILES [H+]
- serotonin (MNXM357; chebi:350546), C10H13N2O, charge 1, SMILES [NH3+]CCC1=CNC2=C1C=C(O)C=C2

The same reaction in each source database:
- BiGG SRTNENT4tc (Serotonin Transport by Ent4): H+ [cytosol] + Serotonin [cytosol] = H+ [extracellular] + Serotonin [extracellular]
- VMH SRTNENT4tc: h [extracellular] + Serotonin [extracellular] => h [cytosol] + Serotonin [cytosol]
- VMH SRTNt2: h [cytosol] + Serotonin [cytosol] => h [extracellular] + Serotonin [extracellular]
- VMH SRTNt2pp: h [cytosol] + Serotonin [cytosol] => h [periplasm] + Serotonin [periplasm]
